Gjd2 (gap junction protein, delta 2)
Mus musculus, PhosphoSitePlus regulatory sites

Protein type: Cell adhesion; Channel, misc.; Membrane protein, integral; Membrane protein, multi-pass
UniProt: O54851

Modified sites with a known effect (2):
- S110 phosphorylation: KQRERRYsTVFLALD | domain Connexin | function: activity, inhibited | process: neural plasticity | note: adaptation to ambient light conditions; regulating gap junction communication | PMID 16956882
- S293 phosphorylation: GAQAKRKsVYEIRNK | function: activity, induced; activity, inhibited | process: neural plasticity | note: adaptation to ambient light conditions; induces coupling through gap junctions; regulating gap junction communication | PMID 16956882; 32547367
